MNXR197010: reaction in the MetaNetX namespace

Reaction: (1R)-1,4,5,10-tetrahydrophenazine-1-carboxylate + O2 = (10aS)-10,10a-dihydrophenazine-1-carboxylate + H2O2
Mass and charge balanced.
Compounds:
- (1R)-1,4,5,10-tetrahydrophenazine-1-carboxylate (MNXM1368519; seedM:cpd35202), C13H11N2O2, charge -1, SMILES O=C([O-])[C@@H]1C=CCC2NC3=CC=CC=C3N=C21
- O2 (MNXM735438; chebi:15379), O2, charge 0, SMILES O=O
- (10aS)-10,10a-dihydrophenazine-1-carboxylate (MNXM162333; chebi:132003), C13H9N2O2, charge -1, SMILES O=C([O-])C1=CC=CC2=NC3=C(C=CC=C3)N[C@@H]12
- H2O2 (MNXM732620; chebi:16240), H2O2, charge 0, SMILES [H]OO[H]

The same reaction in each source database:
- ModelSEED rxn45225: O2 + (1R)-1,4,5,10-tetrahydrophenazine-1-carboxylate = H2O2 + (10aS)-10,10a-dihydrophenazine-1-carboxylate
